RODRIGUEZ_35S-MIR396B-PLANT/WT_DN
Arabidopsis thaliana, PlantGSEA

Down-regulated expression levels of mitosis-specific genes in 35S:miR396b plants compared to that in wild type (TableS5 PubmedID:20023165)

Collection: Literature

Genes (68):
- ENODL14 (early nodulin-like protein 14)
- AT4G15830 (ARM repeat superfamily protein)
- BUBR1 (BUB1-related (BUB1: budding uninhibited by benzymidazol 1))
- CYC3B (mitotic-like cyclin 3B from Arabidopsi)
- CYCB2;4 (CYCLIN B2;4)
- CYCB1;4 (Cyclin B1;4)
- AT3G51280 (Tetratricopeptide repeat (TPR)-like superfamily protein)
- AT5G55520 (kinesin-like protein)
- ZCF125 (P-loop containing nucleoside triphosphate hydrolases superfamily protein)
- AT5G36710 (uncharacterized protein)
- AT4G26660 (kinesin-like protein)
- AT4G33400 (Vacuolar import/degradation, Vid27-related protein)
- MAD2 (DNA-binding HORMA family protein)
- CYCB1;5 (CYCLIN B1;5)
- AT3G20150 (Kinesin motor family protein)
- AT5G48310 (portal protein)
- ROPGEF6 (ROP (rho of plants) guanine nucleotide exchange factor 6)
- BUB3.1 (Transducin/WD40 repeat-like superfamily protein)
- EHD2 (EPS15 homology domain 2)
- UBC20 (ubiquitin-conjugating enzyme 20)
- AT1G33940 (Serine/Threonine-kinase ULK4-like protein)
- AUR1 (ataurora1)
- AT3G02640 (uncharacterized protein)
- AT4G22860 (Cell cycle regulated microtubule associated protein)
- AT5G23910 (ATP binding microtubule motor family protein)
- 3xHMG-box2 (HMG (high mobility group) box protein)
- TPX2 (thioredoxin-dependent peroxidase 2)
- FZR3 (FIZZY-related 3)
- AT5G66230 (Chalcone-flavanone isomerase family protein)
- KINESIN-12B (phragmoplast-associated kinesin-related protein)
- CDC20.2 (Transducin family protein / WD-40 repeat family protein)
- CDKB2;2 (cyclin-dependent kinase B2;2)
- CYCB2;1 (Cyclin B2;1)
- AT1G23790 (dicer-like protein (DUF936))
- CYCB2;2 (Cyclin B2;2)
- AT5G55830 (Concanavalin A-like lectin protein kinase family protein)
- CYCA1;1 (Cyclin A1;1)
- AT4G28430 (Reticulon family protein)
- AT3G26050 (TPX2 (targeting protein for Xklp2) protein family)
- AT4G02800 (GRIP/coiled-coil protein)
- EB1C (end binding protein 1C)
- VGT1 (vacuolar glucose transporter 1)
- AT1G61450 (CAP-gly domain linker)
- EDE1 (ENDOSPERM DEFECTIVE protein (DUF566))
- CYCB1;3 (CYCLIN B1;3)
- HIK (ATP binding microtubule motor family protein)
- AT4G01730 (DHHC-type zinc finger family protein)
- AT5G45700 (Haloacid dehalogenase-like hydrolase (HAD) superfamily protein)
- AT5G17160 (aspartic/glutamic acid-rich protein)
- AT3G12870 (uncharacterized protein)
- AT5G62550 (microtubule-associated futsch-like protein)
- PS1
- AT5G15510 (TPX2 (targeting protein for Xklp2) protein family)
- AT5G02370 (ATP binding microtubule motor family protein)
- AT2G16270 (uncharacterized protein)
- AT1G20590 (cyclin)
- CDKB2;1 (cyclin-dependent kinase B2;1)
- AT2G28620 (P-loop containing nucleoside triphosphate hydrolases superfamily protein)
- PLE (Microtubule associated protein (MAP65/ASE1) family protein)
- AT1G69400 (Transducin/WD40 repeat-like superfamily protein)
- TOPII (topoisomerase II)
- AT3G14190 (uncharacterized protein)
- AUR2 (ataurora2)
- MYB3R-4 (myb domain protein 3r-4)
- SYP111 (syntaxin of plants 111)
- AT3G27330 (zinc finger (C3HC4-type RING finger) family protein)
- CSLD5 (cellulose synthase-like D5)
- AT2G22610 (Di-glucose binding protein with Kinesin motor domain-containing protein)
